Biosynthesis of amino acids in Rhodotorula toruloides
Subsystem of rhto, a genome-scale metabolic model of Rhodotorula toruloides. It holds 138 reactions and 109 genes.

1. 2-deoxy-D-arabino-heptulosonate 7-phosphate synthetase, EC 2.5.1.54
   D-erythrose 4-phosphate + H2O + phosphoenolpyruvate -> 7-phospho-2-dehydro-3-deoxy-D-arabino-heptonic acid + phosphate  (mitochondrion)
   Genes: RHTO_02272 or RHTO_03757
   Note: Included by getModelFromHomology

2. 2-methylcitrate synthase, EC 2.3.3.1
   H2O + oxaloacetate + propionyl-CoA -> 2-methylcitrate + coenzyme A + H+  (mitochondrion)
   Genes: RHTO_06406 or RHTO_06409
   Note: Included by getModelFromHomology

3. 2-oxo-4-methyl-3-carboxypentanoate decarboxylation, EC 2.6.1.42
   (2S)-2-isopropyl-3-oxosuccinate + H+ -> 4-methyl-2-oxopentanoate + carbon dioxide  (mitochondrion)
   Genes: RHTO_05760 or RHTO_08045
   Note: Included by getModelFromHomology

4. leucine transaminase, EC 2.6.1.42
   2-oxoglutarate + L-leucine <-> 4-methyl-2-oxopentanoate + L-glutamate  (mitochondrion)
   Genes: RHTO_05760 or RHTO_08045
   Note: Included by getModelFromHomology

5. acteylornithine transaminase, EC 2.6.1.11
   2-acetamido-5-oxopentanoate + L-glutamate -> 2-oxoglutarate + N(2)-acetyl-L-ornithine  (mitochondrion)
   Genes: RHTO_07003
   Note: Included by getModelFromHomology

6. isoleucine transaminase, EC 2.6.1.42
   2-oxoglutarate + L-isoleucine <-> (S)-3-methyl-2-oxopentanoate + L-glutamate  (mitochondrion)
   Genes: RHTO_05760 or RHTO_08045
   Note: Included by getModelFromHomology

7. aspartate transaminase, EC 2.6.1.1
   L-glutamate + oxaloacetate -> 2-oxoglutarate + L-aspartate  (mitochondrion)
   Genes: RHTO_01027
   Note: Included by getModelFromHomology

8. L-alanine transaminase, EC 2.6.1.2
   2-oxoglutarate + L-alanine <-> L-glutamate + pyruvate  (mitochondrion)
   Genes: RHTO_04103
   Note: Included by getModelFromHomology

9. N-acteylglutamate synthase, EC 2.3.1.1, 2.3.1.35
   acetyl-CoA + L-glutamate -> coenzyme A + H+ + N-acetyl-L-glutamate  (mitochondrion)
   Genes: RHTO_05134
   Note: Included by getModelFromHomology

10. acetylglutamate kinase, EC 1.2.1.38, 2.7.2.8
   ATP + N-acetyl-L-glutamate -> ADP + N-acetyl-L-gamma-glutamyl phosphate  (mitochondrion)
   Genes: RHTO_01392
   Note: Included by getModelFromHomology

11. N-acetyl-g-glutamyl-phosphate reductase, EC 1.2.1.38, 2.7.2.8
   H+ + N-acetyl-L-gamma-glutamyl phosphate + NADPH -> 2-acetamido-5-oxopentanoate + NADP(+) + phosphate  (mitochondrion)
   Genes: RHTO_01392
   Note: Included by getModelFromHomology

12. isocitrate dehydrogenase, EC 1.1.1.42
   isocitrate + NADP(+) -> 2-oxoglutarate + carbon dioxide + NADPH  (mitochondrion)
   Genes: RHTO_04315
   Note: Included by getModelFromHomology

13. L-erythro-4-hydroxyglutamate:2-oxoglutarate aminotransferase, EC 2.6.1.1
   2-oxoglutarate + erythro-4-hydroxy-L-glutamic acid -> 4-hydroxy-2-oxoglutarate + L-glutamate  (mitochondrion)
   Genes: RHTO_01027
   Note: Included by getModelFromHomology

14. ornithine transacetylase, EC 2.3.1.1, 2.3.1.35
   L-glutamate + N(2)-acetyl-L-ornithine -> N-acetyl-L-glutamate + ornithine  (mitochondrion)
   Genes: RHTO_05134
   Note: Included by getModelFromHomology

15. valine transaminase, mitochondiral, EC 2.6.1.42
   2-oxoglutarate + L-valine <-> 3-methyl-2-oxobutanoate + L-glutamate  (mitochondrion)
   Genes: RHTO_05760 or RHTO_08045
   Note: Included by getModelFromHomology

16. 2-isopropylmalate synthase, EC 2.3.3.13
   3-methyl-2-oxobutanoate + acetyl-CoA + H2O -> 2-isopropylmalate + coenzyme A + H+  (mitochondrion)
   Genes: RHTO_03109
   Note: Included by getModelFromHomology

17. homocitrate synthase, EC 2.3.3.14
   2-oxoglutarate + acetyl-CoA + H2O -> coenzyme A + H+ + homocitrate  (mitochondrion)
   Genes: RHTO_06979
   Note: Included by getModelFromHomology

18. 2-methylcitrate dehydratase, EC 4.2.1.36
   homocitrate <-> but-1-ene-1,2,4-tricarboxylic acid + H2O  (mitochondrion)
   Genes: RHTO_05318
   Note: Included by getModelFromHomology

19. homoacontinate hydratase, EC 4.2.1.36
   but-1-ene-1,2,4-tricarboxylic acid + H2O <-> homoisocitrate  (mitochondrion)
   Genes: RHTO_00539 or RHTO_05318 or RHTO_08030
   Note: Included by getModelFromHomology

20. homoisocitrate dehydrogenase, EC 1.1.1.87
   homoisocitrate + NAD -> 2-oxoadipic acid + carbon dioxide + H+ + NADH  (mitochondrion)
   Genes: RHTO_01289 or RHTO_01290 or RHTO_04315 or RHTO_06717
   Note: Included by getModelFromHomology

21. 2-aceto-2-hydroxybutanoate synthase, EC 2.2.1.6
   2-oxobutanoate + H+ + pyruvate -> (S)-2-acetyl-2-hydroxybutanoate + carbon dioxide  (mitochondrion)
   Genes: (RHTO_03988 and RHTO_03298) or RHTO_03298
   Note: Included by getModelFromHomology

22. ketol-acid reductoisomerase (2-aceto-2-hydroxybutanoate), EC 1.1.1.86
   (S)-2-acetyl-2-hydroxybutanoate + H+ + NADPH -> (2R,3R)-2,3-dihydroxy-3-methylpentanoate + NADP(+)  (mitochondrion)
   Genes: RHTO_04566
   Note: Included by getModelFromHomology

23. dihydroxy-acid dehydratase (2,3-dihydroxy-3-methylpentanoate), EC 4.2.1.9
   (2R,3R)-2,3-dihydroxy-3-methylpentanoate -> (S)-3-methyl-2-oxopentanoate + H2O  (mitochondrion)
   Genes: RHTO_06694 or RHTO_08062
   Note: Included by getModelFromHomology

24. acetolactate synthase, EC 2.2.1.6
   H+ + 2 pyruvate -> 2-acetyllactic acid + carbon dioxide  (mitochondrion)
   Genes: (RHTO_03988 and RHTO_03298) or RHTO_03298
   Note: Included by getModelFromHomology

25. acetohydroxy acid isomeroreductase, EC 1.1.1.86
   2-acetyllactic acid + H+ + NADPH -> (R)-2,3-dihydroxy-3-methylbutanoate + NADP(+)  (mitochondrion)
   Genes: RHTO_04566
   Note: Included by getModelFromHomology

26. dihydroxy-acid dehydratase (2,3-dihydroxy-3-methylbutanoate), EC 4.2.1.9
   (R)-2,3-dihydroxy-3-methylbutanoate -> 3-methyl-2-oxobutanoate + H2O  (mitochondrion)
   Genes: RHTO_06694 or RHTO_08062
   Note: Included by getModelFromHomology

27. 3-isopropylmalate dehydratase, EC 4.2.1.33
   (2R,3S)-3-isopropylmalate <-> 2-isopropylmaleic acid + H2O  (cytoplasm)
   Genes: RHTO_07040
   Note: Included by getModelFromHomology

28. 2-isopropylmalate hydratase, EC 4.2.1.33
   2-isopropylmaleic acid + H2O <-> 2-isopropylmalate  (cytoplasm)
   Genes: RHTO_07040
   Note: Included by getModelFromHomology

29. 3-isopropylmalate dehydrogenase, EC 1.1.1.85
   (2R,3S)-3-isopropylmalate + NAD -> (2S)-2-isopropyl-3-oxosuccinate + H+ + NADH  (cytoplasm)
   Genes: RHTO_07196
   Note: Included by getModelFromHomology

30. 2-oxo-4-methyl-3-carboxypentanoate decarboxylation, EC 2.6.1.42
   (2S)-2-isopropyl-3-oxosuccinate + H+ -> 4-methyl-2-oxopentanoate + carbon dioxide  (cytoplasm)
   Genes: RHTO_05760 or RHTO_08045
   Note: Included by getModelFromHomology

31. leucine transaminase, EC 2.6.1.42
   2-oxoglutarate + L-leucine <-> 4-methyl-2-oxopentanoate + L-glutamate  (cytoplasm)
   Genes: RHTO_05760 or RHTO_08045
   Note: Included by getModelFromHomology

32. 2-aminoadipate transaminase, EC 2.6.1.39, 2.6.1.57, 2.6.1.7
   2-oxoadipic acid + L-glutamate <-> 2-oxoglutarate + L-2-aminoadipate  (cytoplasm)
   Genes: RHTO_07353
   Note: Included by getModelFromHomology

33. aspartate transaminase, EC 2.6.1.1
   2-oxoglutarate + L-aspartate <-> L-glutamate + oxaloacetate  (cytoplasm)
   Genes: RHTO_00425 or RHTO_01027
   Note: Included by getModelFromHomology

34. glutamate 5-kinase, EC 2.7.2.11
   ATP + L-glutamate -> ADP + L-gamma-glutamyl phosphate  (cytoplasm)
   Genes: RHTO_02811
   Note: Included by getModelFromHomology

35. glutamate-5-semialdehyde dehydrogenase, EC 1.2.1.41
   H+ + L-gamma-glutamyl phosphate + NADPH -> L-glutamic 5-semialdehyde + NADP(+) + phosphate  (cytoplasm)
   Genes: RHTO_05993
   Note: Included by getModelFromHomology

36. isocitrate dehydrogenase (NADP), EC 1.1.1.42
   isocitrate + NADP(+) -> 2-oxoglutarate + carbon dioxide + NADPH  (cytoplasm)
   Genes: RHTO_04315
   Note: Included by getModelFromHomology

37. glutamate synthase (NADH2), EC 1.4.1.14
   2-oxoglutarate + H+ + L-glutamine + NADH -> 2 L-glutamate + NAD  (cytoplasm)
   Genes: RHTO_00025
   Note: Included by getModelFromHomology

38. glutamine synthetase, EC 6.3.1.2
   ammonium + ATP + L-glutamate -> ADP + H+ + L-glutamine + phosphate  (cytoplasm)
   Genes: RHTO_00673
   Note: Included by getModelFromHomology

39. anthranilate synthase, EC 4.1.3.27
   chorismate + L-glutamine -> anthranilate + H+ + L-glutamate + pyruvate  (cytoplasm)
   Genes: RHTO_02730 and RHTO_02564
   Note: Included by getModelFromHomology

40. anthranilate phosphoribosyltransferase, EC 2.4.2.18
   anthranilate + PRPP -> diphosphate + N-(5-phospho-beta-D-ribosyl)anthranilate  (cytoplasm)
   Genes: RHTO_07763
   Note: Included by getModelFromHomology

41. phosphoribosylanthranilate isomerase, EC 5.3.1.24
   N-(5-phospho-beta-D-ribosyl)anthranilate -> 1-(2-carboxyphenylamino)-1-deoxy-D-ribulose 5-phosphate  (cytoplasm)
   Genes: RHTO_02564
   Note: Identified from homology to Yarrowia lipolytica

42. indole-3-glycerol-phosphate synthase, EC 4.1.1.48, 4.1.3.27
   1-(2-carboxyphenylamino)-1-deoxy-D-ribulose 5-phosphate + H+ -> 1-C-(indol-3-yl)glycerol 3-phosphate + carbon dioxide + H2O  (cytoplasm)
   Genes: RHTO_02564
   Note: Included by getModelFromHomology

43. tryptophan synthase (indoleglycerol phosphate), EC 4.2.1.20
   1-C-(indol-3-yl)glycerol 3-phosphate + L-serine -> glyceraldehyde 3-phosphate + H2O + L-tryptophan  (cytoplasm)
   Genes: RHTO_04213 or RHTO_04214
   Note: Included by getModelFromHomology

44. fructose-bisphosphate aldolase, EC 4.1.2.13
   D-fructose 1,6-bisphosphate <-> dihydroxyacetone phosphate + glyceraldehyde 3-phosphate  (cytoplasm)
   Genes: RHTO_03043
   Note: Included by getModelFromHomology

45. D-fructose 1-phosphate D-glyceraldehyde-3-phosphate-lyase, EC 4.1.2.13
   D-fructose 1-phosphate <-> D-glyceraldehyde + dihydroxyacetone phosphate  (cytoplasm)
   Genes: RHTO_03043
   Note: Included by getModelFromHomology

46. sedoheptulose 1,7-bisphosphate D-glyceraldehyde-3-phosphate-lyase, EC 4.1.2.13
   sedoheptulose 1,7-bisphosphate <-> D-erythrose 4-phosphate + dihydroxyacetone phosphate  (cytoplasm)
   Genes: RHTO_03043
   Note: Included by getModelFromHomology

47. 3-deoxy-D-arabino-heptulosonate 7-phosphate synthetase, EC 2.5.1.54
   D-erythrose 4-phosphate + H2O + phosphoenolpyruvate -> 7-phospho-2-dehydro-3-deoxy-D-arabino-heptonic acid + phosphate  (cytoplasm)
   Genes: RHTO_02272 or RHTO_03757
   Note: Included by getModelFromHomology

48. 3-dehydroquinate synthase, EC 1.1.1.25, 2.5.1.19, 2.7.1.71, 4.2.1.10, 4.2.3.4
   7-phospho-2-dehydro-3-deoxy-D-arabino-heptonic acid -> 3-dehydroquinate + phosphate  (cytoplasm)
   Genes: RHTO_01057
   Note: Included by getModelFromHomology

49. 3-dehydroquinate dehydratase, EC 1.1.1.25, 2.5.1.19, 2.7.1.71, 4.2.1.10, 4.2.3.4
   3-dehydroquinate -> 3-dehydroshikimate + H2O  (cytoplasm)
   Genes: RHTO_01057
   Note: Included by getModelFromHomology

50. shikimate dehydrogenase, EC 1.1.1.25, 2.5.1.19, 2.7.1.71, 4.2.1.10, 4.2.3.4
   3-dehydroshikimate + H+ + NADPH -> NADP(+) + shikimate  (cytoplasm)
   Genes: RHTO_01057
   Note: Included by getModelFromHomology

51. shikimate kinase, EC 1.1.1.25, 2.5.1.19, 2.7.1.71, 4.2.1.10, 4.2.3.4
   ATP + shikimate -> 3-phosphoshikimic acid + ADP + H+  (cytoplasm)
   Genes: RHTO_01057
   Note: Included by getModelFromHomology

52. 3-phosphoshikimate 1-carboxyvinyltransferase, EC 1.1.1.25, 2.5.1.19, 2.7.1.71, 4.2.1.10, 4.2.3.4
   3-phosphoshikimic acid + phosphoenolpyruvate -> 5-O-(1-carboxyvinyl)-3-phosphoshikimic acid + phosphate  (cytoplasm)
   Genes: RHTO_01057
   Note: Included by getModelFromHomology

53. chorismate synthase, EC 4.2.3.5
   5-O-(1-carboxyvinyl)-3-phosphoshikimic acid -> chorismate + phosphate  (cytoplasm)
   Genes: RHTO_05784
   Note: Included by getModelFromHomology

54. chorismate mutase, EC 5.4.99.5
   chorismate -> prephenate  (cytoplasm)
   Genes: RHTO_03895
   Note: Included by getModelFromHomology

55. prephenate dehydratase, EC 4.2.1.51
   H+ + prephenate -> carbon dioxide + H2O + keto-phenylpyruvate  (cytoplasm)
   Genes: RHTO_03474
   Note: Included by getModelFromHomology

56. phenylalanine transaminase, EC 2.6.1.39, 2.6.1.57
   2-oxoglutarate + L-phenylalanine <-> keto-phenylpyruvate + L-glutamate  (cytoplasm)
   Genes: RHTO_00143 or RHTO_01136 or RHTO_07034
   Note: Identified by MENECO to produce biomass components

57. histidinol-phosphate transaminase, EC 2.6.1.9
   3-(imidazol-4-yl)-2-oxopropyl dihydrogen phosphate + L-glutamate -> 2-oxoglutarate + L-histidinol phosphate  (cytoplasm)
   Genes: RHTO_06254
   Note: Included by getModelFromHomology

58. isoleucine transaminase, EC 2.6.1.42
   2-oxoglutarate + L-isoleucine <-> (S)-3-methyl-2-oxopentanoate + L-glutamate  (cytoplasm)
   Genes: RHTO_05760 or RHTO_08045
   Note: Included by getModelFromHomology

59. phosphoserine transaminase, EC 2.6.1.52
   3-phospho-hydroxypyruvate + L-glutamate -> 2-oxoglutarate + 3-phospho-serine  (cytoplasm)
   Genes: RHTO_03027
   Note: Included by getModelFromHomology

60. L-erythro-4-hydroxyglutamate:2-oxoglutarate aminotransferase, EC 2.6.1.1
   2-oxoglutarate + erythro-4-hydroxy-L-glutamic acid -> 4-hydroxy-2-oxoglutarate + L-glutamate  (cytoplasm)
   Genes: RHTO_00425 or RHTO_01027
   Note: Included by getModelFromHomology

61. saccharopine dehydrogenase (NADP, L-glutamate forming), EC 1.5.1.10
   H+ + L-allysine + L-glutamate + NADPH -> H2O + L-saccharopine + NADP(+)  (cytoplasm)
   Genes: RHTO_03324 or RHTO_04540
   Note: Included by getModelFromHomology

62. saccharopine dehydrogenase (NAD, L-lysine forming), EC 1.5.1.7
   H2O + L-saccharopine + NAD -> 2-oxoglutarate + H+ + L-lysine + NADH  (cytoplasm)
   Genes: RHTO_03579
   Note: Included by getModelFromHomology

63. tryptophan transaminase, EC 2.6.1.39, 2.6.1.57
   2-oxoglutarate + L-tryptophan -> indole-3-pyruvate + L-glutamate  (cytoplasm)
   Genes: RHTO_00143 or RHTO_01136 or RHTO_07034
   Note: Identified by MENECO to produce biomass components

64. tyrosine transaminase, EC 2.6.1.39, 2.6.1.57
   3-(4-hydroxyphenyl)pyruvate + L-glutamate <-> 2-oxoglutarate + L-tyrosine  (cytoplasm)
   Genes: RHTO_00143 or RHTO_01136 or RHTO_07034
   Note: Identified by MENECO to produce biomass components

65. valine transaminase, EC 2.6.1.42
   2-oxoglutarate + L-valine <-> 3-methyl-2-oxobutanoate + L-glutamate  (cytoplasm)
   Genes: RHTO_05760 or RHTO_08045
   Note: Included by getModelFromHomology

66. 2-isopropylmalate synthase, EC 2.3.3.13
   3-methyl-2-oxobutanoate + acetyl-CoA + H2O -> 2-isopropylmalate + coenzyme A + H+  (cytoplasm)
   Genes: RHTO_03109
   Note: Included by getModelFromHomology

67. phosphoserine phosphatase (L-serine), EC 3.1.3.3
   3-phospho-serine + H2O -> L-serine + phosphate  (cytoplasm)
   Genes: RHTO_03868
   Note: Identified from homology, manual curation

68. cystathionine beta-synthase, EC 4.2.1.22
   L-homocysteine + L-serine -> H2O + L-cystathionine  (cytoplasm)
   Genes: RHTO_00024
   Note: Included by getModelFromHomology

69. cystathionine b-lyase, EC 4.4.1.8
   H2O + L-cystathionine -> ammonium + L-homocysteine + pyruvate  (cytoplasm)
   Genes: RHTO_02122
   Note: Included by getModelFromHomology

70. 5-methyltetrahydropteroyltriglutamate-homocysteine S-methyltransferase, EC 2.1.1.14
   5-methyltetrahydropteroyltri-L-glutamic acid + L-homocysteine -> L-methionine + tetrahydropteroyltri-L-glutamic acid  (cytoplasm)
   Genes: RHTO_07691
   Note: Included by getModelFromHomology

71. methionine adenosyltransferase, EC 2.5.1.6
   ATP + H2O + L-methionine -> diphosphate + phosphate + S-adenosyl-L-methionine  (cytoplasm)
   Genes: RHTO_07080
   Note: Included by getModelFromHomology

72. methionine synthase, EC 2.1.1.14
   5-methyltetrahydrofolate + L-homocysteine -> H+ + L-methionine + THF  (cytoplasm)
   Genes: RHTO_07691
   Note: Included by getModelFromHomology

73. glycine hydroxymethyltransferase, EC 2.1.2.1
   L-serine + THF <-> 5,10-methylenetetrahydrofolate + H2O + L-glycine  (cytoplasm)
   Genes: RHTO_04131
   Note: Included by getModelFromHomology

74. pyruvate carboxylase, EC 6.4.1.1
   ATP + bicarbonate + pyruvate -> ADP + H+ + oxaloacetate + phosphate  (cytoplasm)
   Genes: RHTO_01350 or RHTO_01732 or RHTO_02628
   Note: Included by getModelFromHomology

75. cystathionine g-lyase, EC 4.4.1.1
   H2O + L-cystathionine -> 2-oxobutanoate + ammonium + L-cysteine  (cytoplasm)
   Genes: RHTO_01498 or RHTO_02122
   Note: Included by getModelFromHomology

76. cystathionine gamma-synthase, EC 2.5.1.48
   L-cysteine + O-acetyl-L-homoserine -> acetate + H+ + L-cystathionine  (cytoplasm)
   Genes: RHTO_00815
   Note: Included by getModelFromHomology

77. O-succinylhomoserine lyase (L-cysteine), EC 4.4.1.1
   L-cysteine + O-succinyl-L-homoserine <-> H+ + L-cystathionine + succinate  (cytoplasm)
   Genes: RHTO_00815 or RHTO_01498 or RHTO_02122
   Note: Included by getModelFromHomology

78. L-serine deaminase, EC 4.3.1.17, 4.3.1.19
   L-serine -> ammonium + pyruvate  (cytoplasm)
   Genes: RHTO_04169
   Note: Included by getModelFromHomology

79. histidinol-phosphatase, EC 3.1.3.15
   H2O + L-histidinol phosphate -> L-histidinol + phosphate  (cytoplasm)
   Genes: RHTO_06924
   Note: Included by getModelFromHomology

80. histidinol dehydrogenase, EC 1.1.1.23, 3.5.4.19, 3.6.1.31
   H2O + L-histidinol + 2 NAD -> 3 H+ + L-histidine + 2 NADH  (cytoplasm)
   Genes: RHTO_00514 or RHTO_00518
   Note: Included by getModelFromHomology

81. transaldolase, EC 2.2.1.2
   glyceraldehyde 3-phosphate + sedoheptulose 7-phosphate <-> D-erythrose 4-phosphate + D-fructose 6-phosphate  (cytoplasm)
   Genes: RHTO_06955
   Note: Included by getModelFromHomology

82. transketolase 2, EC 2.2.1.1
   D-erythrose 4-phosphate + D-xylulose 5-phosphate <-> D-fructose 6-phosphate + glyceraldehyde 3-phosphate  (cytoplasm)
   Genes: RHTO_03248 or RHTO_03251
   Note: Included by getModelFromHomology

83. phosphofructokinase, EC 2.7.1.11
   ATP + D-fructose 6-phosphate -> ADP + D-fructose 1,6-bisphosphate + H+  (cytoplasm)
   Genes: RHTO_00494
   Note: Included by getModelFromHomology

84. glyceraldehyde-3-phosphate dehydrogenase, EC 1.2.1.12
   glyceraldehyde 3-phosphate + NAD + phosphate <-> 1,3-bisphospho-D-glycerate + H+ + NADH  (cytoplasm)
   Genes: RHTO0S_19e00408g or RHTO_01292 or RHTO_03746
   Note: Included by getModelFromHomology

85. diphosphoglyceromutase, EC 5.4.2.11
   1,3-bisphospho-D-glycerate <-> 2,3-bisphospho-D-glyceric acid + H+  (cytoplasm)
   Genes: RHTO_04793 or RHTO_07773
   Note: Included by getModelFromHomology

86. phosphoglycerate kinase, EC 2.7.2.3
   1,3-bisphospho-D-glycerate + ADP <-> 3-phosphonato-D-glycerate(3-) + ATP  (cytoplasm)
   Genes: RHTO0S_30e00254g or RHTO_00033
   Note: Included by getModelFromHomology

87. phosphoglycerate dehydrogenase, EC 1.1.1.399, 1.1.1.95
   3-phosphonato-D-glycerate(3-) + NAD -> 3-phospho-hydroxypyruvate + H+ + NADH  (cytoplasm)
   Genes: RHTO_00279 or RHTO_07093
   Note: Included by getModelFromHomology

88. phosphoglycerate mutase, EC 5.4.2.11
   3-phosphonato-D-glycerate(3-) <-> 2-phospho-D-glyceric acid  (cytoplasm)
   Genes: RHTO_04793 or RHTO_07535 or RHTO_07773
   Note: Included by getModelFromHomology

89. enolase, EC 4.2.1.11
   2-phospho-D-glyceric acid <-> H2O + phosphoenolpyruvate  (cytoplasm)
   Genes: RHTO_00323
   Note: Included by getModelFromHomology

90. pyruvate kinase, EC 2.7.1.40
   ADP + H+ + phosphoenolpyruvate -> ATP + pyruvate  (cytoplasm)
   Genes: RHTO_01610
   Note: Included by getModelFromHomology

91. transketolase 1, EC 2.2.1.1
   D-xylulose 5-phosphate + ribose-5-phosphate <-> glyceraldehyde 3-phosphate + sedoheptulose 7-phosphate  (cytoplasm)
   Genes: RHTO_03248 or RHTO_03251
   Note: Included by getModelFromHomology

92. triose-phosphate isomerase, EC 5.3.1.1
   dihydroxyacetone phosphate <-> glyceraldehyde 3-phosphate  (cytoplasm)
   Genes: RHTO_01329
   Note: Included by getModelFromHomology

93. phosphofructokinase (s7p), EC 2.7.1.11
   ATP + sedoheptulose 7-phosphate -> ADP + H+ + sedoheptulose 1,7-bisphosphate  (cytoplasm)
   Genes: RHTO_00494
   Note: Included by getModelFromHomology

94. sedoheptulose bisphosphatase, EC 3.1.3.37
   sedoheptulose 1,7-bisphosphate -> phosphate + sedoheptulose 7-phosphate  (cytoplasm)
   Genes: RHTO_05036
   Note: Included by getModelFromHomology

95. Imidazole-glycerol-3-phosphate synthase, EC 2.4.2.-, 4.1.3.-
   5-[(5-phospho-1-deoxy-D-ribulos-1-ylamino)methylideneamino]-1-(5-phospho-D-ribosyl)imidazole-4-carboxamide + L-glutamine -> AICAR + D-erythro-1-(imidazol-4-yl)glycerol 3-phosphate + H+ + L-glutamate  (cytoplasm)
   Genes: RHTO_00280
   Note: Included by getModelFromHomology

96. imidazoleglycerol-phosphate dehydratase, EC 4.2.1.19
   D-erythro-1-(imidazol-4-yl)glycerol 3-phosphate -> 3-(imidazol-4-yl)-2-oxopropyl dihydrogen phosphate + H2O  (cytoplasm)
   Genes: RHTO_02077
   Note: Included by getModelFromHomology

97. L-aminoadipate-semialdehyde dehydrogenase (NADPH), EC 1.2.1.31, 1.2.1.95, 2.7.8.7
   ATP + H+ + L-2-aminoadipate + NADPH -> AMP + diphosphate + L-allysine + NADP(+)  (cytoplasm)
   Genes: RHTO_01494 and RHTO_06911
   Note: Identified by MENECO to produce biomass components

98. 4-hydroxy-L-threonine synthase, EC 4.2.3.1
   4-(phosphonooxy)-L-threonine + H2O -> 4-hydroxy-L-threonine + phosphate  (cytoplasm)
   Genes: RHTO_03928
   Note: Included by getModelFromHomology

99. aspartate kinase, EC 2.7.2.4
   ATP + L-aspartate -> 4-phospho-L-aspartate + ADP  (cytoplasm)
   Genes: RHTO_08097
   Note: Included by getModelFromHomology

100. aspartate-semialdehyde dehydrogenase, EC 1.2.1.11
   4-phospho-L-aspartate + H+ + NADPH -> L-aspartate 4-semialdehyde + NADP(+) + phosphate  (cytoplasm)
   Genes: RHTO_06811
   Note: Included by getModelFromHomology

101. homoserine dehydrogenase (NADH), EC 1.1.1.3
   H+ + L-aspartate 4-semialdehyde + NADH -> L-homoserine + NAD  (cytoplasm)
   Genes: RHTO_05602 or RHTO_05802
   Note: Included by getModelFromHomology

102. homoserine kinase, EC 2.7.1.39
   ATP + L-homoserine -> ADP + H+ + O-phospho-L-homoserine  (cytoplasm)
   Genes: RHTO_02013
   Note: Included by getModelFromHomology

103. threonine synthase, EC 4.2.3.1
   H2O + O-phospho-L-homoserine -> L-threonine + phosphate  (cytoplasm)
   Genes: RHTO_03928
   Note: Included by getModelFromHomology

104. L-threonine deaminase, EC 4.3.1.17, 4.3.1.19
   L-threonine -> 2-oxobutanoate + ammonium  (cytoplasm)
   Genes: RHTO_04169
   Note: Included by getModelFromHomology

105. threonine aldolase, EC 4.1.2.48
   L-threonine -> acetaldehyde + L-glycine  (cytoplasm)
   Genes: RHTO_04175 or RHTO_05159
   Note: Included by getModelFromHomology

106. homoserine dehydrogenase (NADP), EC 1.1.1.3
   H+ + L-aspartate 4-semialdehyde + NADPH -> L-homoserine + NADP(+)  (cytoplasm)
   Genes: RHTO_05602 or RHTO_05802
   Note: Included by getModelFromHomology

107. citrate synthase, EC 2.3.3.1
   acetyl-CoA + H2O + oxaloacetate -> citrate + coenzyme A + H+  (mitochondrion)
   Genes: RHTO_06406 or RHTO_06409
   Note: Included by getModelFromHomology

108. citrate to cis-aconitate(3-), EC 4.2.1.3
   citrate <-> cis-aconitate + H2O  (mitochondrion)
   Genes: RHTO_00539 or RHTO_08030
   Note: Included by getModelFromHomology

109. cis-aconitate(3-) to isocitrate, EC 4.2.1.3
   cis-aconitate + H2O <-> isocitrate  (mitochondrion)
   Genes: RHTO_00539 or RHTO_08030
   Note: Included by getModelFromHomology

110. isocitrate dehydrogenase (NAD+), EC 1.1.1.41
   isocitrate + NAD -> 2-oxoglutarate + carbon dioxide + NADH  (mitochondrion)
   Genes: RHTO_01289 or RHTO_01290 or RHTO_06717
   Note: Included by getModelFromHomology

111. citrate to cis-aconitate(3-), cytoplasmic, EC 4.2.1.3
   citrate <-> cis-aconitate + H2O  (cytoplasm)
   Genes: RHTO_00539 or RHTO_08030
   Note: Included by getModelFromHomology

112. cis-aconitate(3-) to isocitrate, EC 4.2.1.3
   cis-aconitate + H2O <-> isocitrate  (cytoplasm)
   Genes: RHTO_00539 or RHTO_08030
   Note: Included by getModelFromHomology

113. cysteine synthase, EC 2.5.1.47, 2.5.1.49
   hydrogen sulfide + O-acetyl-L-serine -> acetate + H+ + L-cysteine  (cytoplasm)
   Genes: RHTO_02616
   Note: Included by getModelFromHomology

114. glycine hydroxymethyltransferase, EC 2.1.2.1
   L-serine + THF <-> 5,10-methylenetetrahydrofolate + H2O + L-glycine  (mitochondrion)
   Genes: RHTO_04131
   Note: Included by getModelFromHomology

115. homocitrate synthase, EC 2.3.3.14
   2-oxoglutarate + acetyl-CoA + H2O -> coenzyme A + H+ + homocitrate  (nucleus)
   Genes: RHTO_06979
   Note: Included by getModelFromHomology

116. isocitrate dehydrogenase (NADP+), peroxisomal, EC 1.1.1.42
   isocitrate + NADP(+) -> 2-oxoglutarate + carbon dioxide + NADPH  (peroxisome)
   Genes: RHTO_04315
   Note: Included by getModelFromHomology

117. aspartate transaminase, EC 2.6.1.1
   2-oxoglutarate + L-aspartate <-> L-glutamate + oxaloacetate  (peroxisome)
   Genes: RHTO_00425 or RHTO_01027
   Note: Included by getModelFromHomology

118. tyrosine transaminase, EC 2.6.1.1
   3-(4-hydroxyphenyl)pyruvate + L-glutamate -> 2-oxoglutarate + L-tyrosine  (peroxisome)
   Genes: RHTO_00425 or RHTO_01027
   Note: Included by getModelFromHomology

119. L-erythro-4-hydroxyglutamate:2-oxoglutarate aminotransferase, EC 2.6.1.1
   2-oxoglutarate + erythro-4-hydroxy-L-glutamic acid -> 4-hydroxy-2-oxoglutarate + L-glutamate  (peroxisome)
   Genes: RHTO_00425 or RHTO_01027
   Note: Included by getModelFromHomology

120. citrate synthase, peroxisomal, EC 2.3.3.16
   acetyl-CoA + H2O + oxaloacetate -> citrate + coenzyme A + H+  (peroxisome)
   Genes: RHTO_06406 or RHTO_06409
   Note: Included by getModelFromHomology

121. L-allo-threonine aldolase, EC 4.1.2.48
   L-allothreonine -> acetaldehyde + L-glycine  (cytoplasm)
   Genes: RHTO_04175 or RHTO_05159
   Note: Included by getModelFromHomology

122. L-hydroxyproline reductase (NADP), EC 1.5.1.2
   1-pyrroline-3-hydroxy-5-carboxylic acid + 2 H+ + NADPH -> L-proline + NADP(+)  (cytoplasm)
   Genes: RHTO_04419
   Note: Included by getModelFromHomology

123. L-threonine deaminase, EC 4.3.1.19
   L-threonine -> 2-oxobutanoate + ammonium  (mitochondrion)
   Genes: RHTO_06004
   Note: Included by getModelFromHomology

124. O-acetylhomoserine (thiol)-lyase, EC 2.5.1.47, 2.5.1.49
   methanethiol + O-acetyl-L-homoserine -> acetate + H+ + L-methionine  (cytoplasm)
   Genes: RHTO_02616
   Note: Included by getModelFromHomology

125. O-acetylhomoserine (thiol)-lyase, EC 2.5.1.47, 2.5.1.49
   hydrogen sulfide + O-acetyl-L-homoserine -> acetate + H+ + L-homocysteine  (cytoplasm)
   Genes: RHTO_02616
   Note: Included by getModelFromHomology

126. pyrroline-5-carboxylate reductase, EC 1.5.1.2
   1-pyrroline-5-carboxylate + 2 H+ + NADPH -> L-proline + NADP(+)  (cytoplasm)
   Genes: RHTO_04419
   Note: Included by getModelFromHomology

127. ribose-5-phosphate isomerase, EC 5.3.1.6
   D-ribulose 5-phosphate <-> ribose-5-phosphate  (cytoplasm)
   Genes: RHTO_06311
   Note: Included by getModelFromHomology

128. phosphoribosylpyrophosphate synthetase, EC 2.7.6.1
   ATP + ribose-5-phosphate -> AMP + H+ + PRPP  (cytoplasm)
   Genes: RHTO_02591 or RHTO_04328
   Note: Included by getModelFromHomology

129. ATP phosphoribosyltransferase, EC 2.4.2.17
   ATP + PRPP -> 5-phosphoribosyl-ATP + diphosphate  (cytoplasm)
   Genes: RHTO_07750
   Note: Included by getModelFromHomology

130. phosphoribosyl-ATP pyrophosphatase, EC 1.1.1.23, 3.5.4.19, 3.6.1.31
   5-phosphoribosyl-ATP + H2O -> 1-(5-phosphoribosyl)-5'-AMP + diphosphate + H+  (cytoplasm)
   Genes: RHTO_00514 or RHTO_00518
   Note: Included by getModelFromHomology

131. phosphoribosyl-AMP cyclohydrolase, EC 1.1.1.23, 3.5.4.19, 3.6.1.31
   1-(5-phosphoribosyl)-5'-AMP + H2O -> 1-(5-phospho-D-ribosyl)-5-[(5-phospho-D-ribosylamino)methylideneamino]imidazole-4-carboxamide  (cytoplasm)
   Genes: RHTO_00514 or RHTO_00518
   Note: Included by getModelFromHomology

132. 1-(5-phosphoribosyl)-5-[(5-phosphoribosylamino)methylideneamino)imidazole-4-carboxamide isomerase, EC 5.3.1.16
   1-(5-phospho-D-ribosyl)-5-[(5-phospho-D-ribosylamino)methylideneamino]imidazole-4-carboxamide -> 5-[(5-phospho-1-deoxy-D-ribulos-1-ylamino)methylideneamino]-1-(5-phospho-D-ribosyl)imidazole-4-carboxamide  (cytoplasm)
   Genes: RHTO_00551
   Note: Included by getModelFromHomology

133. ribulose 5-phosphate 3-epimerase, EC 5.1.3.1
   D-ribulose 5-phosphate <-> D-xylulose 5-phosphate  (cytoplasm)
   Genes: RHTO_05984
   Note: Included by getModelFromHomology

134. raffinose invertase, EC 5.3.1.16
   raffinose -> D-fructose + melibiose  (extracellular)
   Genes: RHTO_00551
   Note: Included by getModelFromHomology

135. arginase, EC 3.5.3.1
   H2O + L-arginine -> ornithine + urea  (cytoplasm)
   Genes: RHTO_05160
   Note: Included by getModelFromHomology

136. ornithine carbamoyltransferase, EC 2.1.3.3
   carbamoyl phosphate + ornithine -> H+ + L-citrulline + phosphate  (cytoplasm)
   Genes: RHTO_06326
   Note: Included by getModelFromHomology

137. argininosuccinate synthase, EC 6.3.4.5
   ATP + L-aspartate + L-citrulline <-> (N(omega)-L-arginino)succinic acid + AMP + diphosphate + H+  (cytoplasm)
   Genes: RHTO_05147
   Note: Included by getModelFromHomology

138. argininosuccinate lyase, EC 4.3.2.1
   (N(omega)-L-arginino)succinic acid <-> fumarate + L-arginine  (cytoplasm)
   Genes: RHTO_00558
   Note: Included by getModelFromHomology